FBXO17 (Homo sapiens): relations recorded in Comparative Toxicogenomics Database
Gene-to-gene relations here were derived automatically, often by joining two papers through a shared chemical. They need not mean that one gene acts on the other.

FBXO17 is affected by Aflatoxin B2 alpha [PMID 30157460]; CGP 52608 [PMID 28238834]; Resveratrol [PMID 23557933]; Selenium [PMID 19244175]; Vitamin E [PMID 19244175]; acrylamide [PMID 32763439]; aflatoxin B1 [PMID 30157460]; benzo[a]pyrene [PMID 26238291, 27901495, 30157460]; benzo[e]pyrene [PMID 30157460]; bisphenol A [PMID 29275510]; carbamazepine [PMID 25979313]; doxorubicin [PMID 29803840]; methapyrilene [PMID 30157460]; methylparaben [PMID 31745603]; phenylmercury acetate [PMID 26272509]; quercetin [PMID 21632981]; sodium arsenite [PMID 28589171]; sunitinib [PMID 31533062]; tunicamycin [PMID 29453283]; urethane [PMID 28818685]; valproic acid [PMID 25979313, 28001369, 29154799].
FBXO17 is in a complex with RORA.